Variant: HS6ST1 mutation
KEGG variant 9394v1, Homo sapiens
Type: Loss of function
Gene: HS6ST1  heparan sulfate 6-O-sulfotransferase 1

## Variations
mutations; OmimVar: 604846

## Networks
Glycosaminoglycan biosynthesis (nt06029)

## Diseases
Hypogonadotropic hypogonadism (H00255)

## References
Tornberg J et al. Heparan sulfate 6-O-sulfotransferase 1, a gene involved in extracellular sugar modifications, is mutated in patients with idiopathic hypogonadotrophic hypogonadism. Proc Natl Acad Sci U S A 108:11524-9 (2011) doi:10.1073/pnas.1102284108
